Pathway figure: ROS-Dependent Regulation of CD8+ T Cell Fate and Function
Paper: Mitochondria reactive oxygen species signaling-dependent immune responses in macrophages and T cells. Samuel E. Weinberg, et al. Immunity. 2025 Aug 12;58(8). PMC12371701, F5
Text mining of the figure suggests these Homo sapiens genes: TNF, IFNG, TOX, GZMB

Caption: Mitochondrial ROS serves as a critical determinant of CD8+ T cell biology, with distinct concentration thresholds governing cellular outcomes across different activation states. Under physiological conditions (top panel), low basal concentrations of H2O2 are essential for maintaining both naïve and memory T cell populations. However, chronic antigen exposure (middle panel) disrupts redox balance, leading to progressive H2O2 accumulation that drives CD8+ T cell exhaustion and impaired effector function. When H2O2 generates lipid radicals concentrations at sufficient levels in T cells to trigger ferroptosis (bottom panel). In this pathway, excessive H2O2 generation leads to hydroxyl radical (•OH) formation via the Fenton reaction, which attacks polyunsaturated fatty acids (PUFAs) in cellular membranes to produce lipid peroxides (•LOOH). This cascade of oxidative damage overwhelms cellular antioxidant defenses, particularly the glutathione/GPX4 system, ultimately resulting in membrane destruction and cell death. The progressive increase in mtROS from physiological signaling to pathological oxidative stress illustrates how ROS homeostasis critically governs T cell biology, with implications for immunotherapy, chronic infections, and cancer immunity
